Possible metabolic route of anthocyanin modification pathway in Arabidopsis
Two glycosyltransferases involved in anthocyanin modification delineated by transcriptome independent component analysis in Arabidopsis thaliana. Keiko Yonekura-Sakakibara, et al. Plant J. 2012 Jan;69(1):154-167. PMC3507004, F9

Possible metabolic route of anthocyanin modification pathway in Arabidopsis. The metabolic grid was constructed by expanding that of anthocyanin acylation in ;. Thin black/gray arrows indicate potential glucosylation (Glc), xylosylation (Xyl), coumaroylation (Cou), sinapoylation (Sin) and malonylation (Mal). Gray thick arrows indicate putative major anthocyanin modification routes. Open dotted arrows mean unlikely routes based on the corresponding enzymatic property. The structures of anthocyanins (A1–A11) are shown in . C3G; cyanidin3-O-glucosdie, C3G5G; cyanidin 3,5-O-diglucosides, C3G2′′X; cyanidin 3-O-xylosyl(1→2)glucoside.
